Pathway figure: Schematic illustrations of l- and d-proline metabolism in Sinorhizobium meliloti
Paper: l-Hydroxyproline and d-Proline Catabolism in Sinorhizobium meliloti. Siyun Chen, et al. J Bacteriol. 2016 Apr 1;198(7):1171-1181. PMC4800863, FIG 5
Candidate Homo sapiens genes, from OCR of the figure and alias matching: PROC, PROA, PROB1

Caption: Schematic illustrations of l- and d-proline metabolism in Sinorhizobium meliloti. The biosynthetic and catabolic pathways for l-proline biosynthesis from l-glutamate are shown, as is the proposed pathway for d-proline catabolism. l-Proline and d-proline are highlighted by gray shading. The association of proteins to each biochemical reaction is based on the work reported here and elsewhere (, , , , ). Abbreviations: Pyr5C, Δ1-pyrroline-5-carboxylate; Pyr2C, Δ1-pyrroline-2-carboxylate; γ-glutamyl-5-P, γ-glutamyl-5-phosphate; Pi, phosphate.
